Reactions of EC class 1.8.3 outside named pathways (BKMS-react)

- thiol oxidase (EC 1.8.3.2): 2 R'C(R)SH + O2 = R'C(R)S-S(R)CR' + H2O2
   note: natural substrates
   ids: KEGG R00057; MetaCyc THIOL-OXIDASE-RXN; BRENDA BR36933
- prenylcysteine oxidase (EC 1.8.3.5): an S-prenyl-L-cysteine + O2 + H2O = a prenal + L-cysteine + H2O2
   note: natural substrates, generic, polymer
   ids: KEGG R07360; MetaCyc RXN-18932; BRENDA BR40347
- formylglycine-generating enzyme (EC 1.8.3.7): [Sulfatase]-L-cysteine + Oxygen + 2 Thiol <=> [Sulfatase]-3-oxo-L-alanine + Hydrogen sulfide + Oxidized thiol-containing reductant + H2O
   note: natural substrates, protein
   ids: MetaCyc RXN-16226; BRENDA BR52095,BS440134
- prenylcysteine oxidase (EC 1.8.3.5): geranylgeranyl-L-cysteine + O2 + H2O = geranylgeranal + L-cysteine + H2O2
   note: natural substrates
   ids: MetaCyc RXN-22920; BRENDA BS287638
- sulfite oxidase (EC 1.8.3.1): 2 Cytochrome c + H2O + Sulfite <=> 2 Reduced cytochrome c + 2 H+ + Sulfate
   note: natural substrates
   ids: SABIO-RK 6938; BRENDA BS370185
- thiol oxidase (EC 1.8.3.2): ovalbumin + O2 = ovalbumin disulfide + H2O2
   note: natural substrates
   ids: BRENDA BS375224
- thiol oxidase (EC 1.8.3.2): lysozyme + O2 = lysozyme disulfide + H2O2
   note: natural substrates
   ids: BRENDA BS375178
- thiol oxidase (EC 1.8.3.2): RNase A + O2 = RNase A disulfide + H2O2
   note: natural substrates, protein
   ids: BRENDA BS375279
- thiol oxidase (EC 1.8.3.2): riboflavin-binding protein + O2 = riboflavin-binding protein disulfide + H2O2
   note: natural substrates, protein
   ids: BRENDA BS375276
- thiol oxidase (EC 1.8.3.2): insulin A and B chains + O2 = disulfide of insulin A and B chains + H2O2
   note: natural substrates, generic, protein
   ids: BRENDA BS375153
- thiol oxidase (EC 1.8.3.2); glutathione oxidase (EC 1.8.3.3): R-SH + O2 = R-S-S-R + H2O2
   note: natural substrates, generic
   ids: BRENDA BS375268
- thiol oxidase (EC 1.8.3.2): protein Mia40 + O2 = protein Mia40 disulfide + H2O
   note: natural substrates
   ids: BRENDA BS407310